formaldehyde oxidation III (mycothiol-dependent)

Source: MetaCyc pathway diagram

Identifier: PWY1G-170

Processes:
1. H2O + S-formylmycothiol => formate + H+ + mycothiol
2. mycothiol + formaldehyde => S-(hydroxymethyl)mycothiol
3. NAD+ + S-(hydroxymethyl)mycothiol => S-formylmycothiol + H+ + NADH
   catalysed by: FadH; MscR
